Organism: Homo sapiens
Source: DisGeNet, disease

Members (8):
ATR, CCND1, FHIT, OGG1, SULT1A1, TP53, VEGFA, WWOX

Category: Cancer of Urinary Tract